References for The Mildew-resistance Locus O (MLO) Family (TC 1.A.130)

Blackburn, M.R., M. Haruta, and D.S. Moura. (2020). Twenty Years of Progress in Physiological and Biochemical Investigation of RALF Peptides. Plant Physiol. 182: 1657-1666.
Escobar-Restrepo, J.M., N. Huck, S. Kessler, V. Gagliardini, J. Gheyselinck, W.C. Yang, and U. Grossniklaus. (2007). The FERONIA receptor-like kinase mediates male-female interactions during pollen tube reception. Science 317: 656-660.
Gao, Q., C. Wang, Y. Xi, Q. Shao, L. Li, and S. Luan. (2022). A receptor-channel trio conducts Ca signalling for pollen tube reception. Nature 607: 534-539.
Johnson, M.A., J.F. Harper, and R. Palanivelu. (2019). A Fruitful Journey: Pollen Tube Navigation from Germination to Fertilization. Annu Rev Plant Biol 70: 809-837.
Kusch, S., L. Pesch, and R. Panstruga. (2016). Comprehensive Phylogenetic Analysis Sheds Light on the Diversity and Origin of the MLO Family of Integral Membrane Proteins. Genome Biol Evol 8: 878-895.
Liu, X., C. Castro, Y. Wang, J. Noble, N. Ponvert, M. Bundy, C. Hoel, E. Shpak, and R. Palanivelu. (2016). The Role of LORELEI in Pollen Tube Reception at the Interface of the Synergid Cell and Pollen Tube Requires the Modified Eight-Cysteine Motif and the Receptor-Like Kinase FERONIA. Plant Cell 28: 1035-1052.
Meng, J.G., L. Liang, P.F. Jia, Y.C. Wang, H.J. Li, and W.C. Yang. (2020). Integration of ovular signals and exocytosis of a Ca channel by MLOs in pollen tube guidance. Nat Plants 6: 143-153.
Ngo, Q.A., H. Vogler, D.S. Lituiev, A. Nestorova, and U. Grossniklaus. (2014). A calcium dialog mediated by the FERONIA signal transduction pathway controls plant sperm delivery. Dev Cell 29: 491-500.